Text mining of the figure suggests these Homo sapiens genes: EGF, EGFR, STAT3, CCNB1, CCND1, EZH2, CDK6, CDK4, CDK1
Text mining of the figure suggests these Mus musculus genes: Egf, Egfr, Stat3, Ccnb1, Ccnd1, Ezh2, Cdk6, Cdk4, Cdk1

Caption: A proposed signaling network of regulating the formation and development of seminal vesicle tumors in TRAMP mice. EGFR-AKT pathway mediated P21 and P27 play an important oncogenic role of accelerating cell cycle to promote tumorigenesis and tumor progression in seminal vesicles of TRAMP mice through up-regulation of CCNB1 and CCND1 when P53 function is lost, and other downstream molecules of EGFR such as STAT3 and EZH2 are also associated with promoting cell proliferation in seminal vesicle tumors of TRAMP mice.
Paper: P21 and P27 promote tumorigenesis and progression via cell cycle acceleration in seminal vesicles of TRAMP mice. Tonghui Li, et al. Int J Biol Sci. 2019;15(10):2198-2210. PMC6775302, F9
Pathway figure: Proposed signaling network of regulating the formation and development of seminal vesicle tumors in TRAMP mice
